Candidate Homo sapiens genes, from OCR of the figure and alias matching: GPR176, MST1, GNAS, BNIP3L, BNIP3, GGT7, MFN2, SIRT1, TLR9, NR4A1, NLRP3, PINK1, ULK1

Caption: Pathways regulating mitophagy in colorectal cancer, gastric cancer, and inflammatory bowel disease. A: Colorectal cancer cells: GPR176 recruits GNAS to inhibit BCL2-interacting protein 3 like through the AC/cAMP/PKA pathway, thereby suppressing mitophagy. Additionally, MST1 activates the c-Jun N-terminal kinase (JNK) pathway, up-regulating P53 expression, which in turn inhibits BNIP3 transcription and activity, leading to mitophagy arrest; B: Gastric cancer cells: Interactions between GGT7 and Rab7 promote mitophagy. Yap activates sirtuin 1, enhancing Mfn2 expression and sustaining mitophagy. JNK upregulates Parkin to activate mitophagy; however, overexpression of NR4A1 inhibits mitophagy by suppressing JNK. Furthermore, the AMPK/ULK1/Parkin axis also supports mitophagy; C: Macrophages in inflammatory bowel disease: Damaged or stressed mitochondria in macrophages release mtDNA and reactive oxygen species, which directly contribute to NOD-like receptor thermal protein domain associated protein 3 (NLRP3) inflammasome formation and activate NF-κB via the TLR9 pathway, triggering NLRP3 inflammasome activation and subsequent Caspase-1 activity. This results in the production of IL-1β and IL-18. Enhancing the AMPK-ULK1-P62 axis-driven mitophagy efficiently removes damaged mitochondria, inhibiting NLRP3 inflammasome activation and exerting anti-inflammatory effects. CRC: Colorectal cancer cell; NLRP3: NOD-like receptor thermal protein domain associated protein 3; SIRT1: Sirtuin 1; JNK: c-Jun N-terminal kinase.
Paper: From macroautophagy to mitophagy: Unveiling the hidden role of mitophagy in gastrointestinal disorders. Duo-Lun Gao, et al. World J Gastroenterol. 2024 Jun 21;30(23):2934-2946. PMC11212700, F2
Pathway figure: From macroautophagy to mitophagy: Unveiling the hidden role of mitophagy in gastrointestinal disorders
